MNXR183029: reaction in the MetaNetX namespace

Reaction: UDP-N-acetyl-alpha-D-galactosamine + Globotriaosylceramide = UDP + a globoside Gb4Cer (d18:1(4E))
Not balanced or not checked.

The same reaction in each source database:
- ModelSEED rxn39560: UDP-N-acetyl-D-galactosamine + Globotriaosylceramide = UDP + Globoside
